MNXR158874: Fructose-Bisphosphate Aldolase

Reaction: D-tagatofuranose 6-phosphate (MNXM1107945) = D-glyceraldehyde (MNXM435) + dihydroxyacetone phosphate (MNXM77)
Mass and charge balanced.

The same reaction in each source database:
- BiGG HMR_8762 (Fructose-Bisphosphate Aldolase): Dihydroxyacetone phosphate + D-Glyceraldehyde = D-tagatofuranose 6-phosphate(2-)
- VMH HMR_8762: D-tagatofuranose 6-phosphate(2-) => Dihydroxyacetone phosphate + D-Glyceraldehyde
